D-gluconate degradation in Escherichia coli O6:H1 (strain CFT073 / ATCC 700928 / UPEC)

Class: Carbohydrate acid metabolism

Regulator: HTH-type transcriptional regulator GntR, gene gntR (c4227), UniProt P0ACP6
  Function: Negative regulator for the gluconate utilization system GNT-I, the gntUKR operon.
